Data on one enzyme class from the literature (BRENDA) (part 5 of 15)

Inhibitors (-) (continued):
- 2'-(2-hydroxyethoxy)-5'-methyl-(1,1':3',1''-terphenyl)-4,4''-dinitrile 0.3 mM, 11% inhibition, full-length enzyme Plk1 with the mutation T210D in the active-site loop of kinase domain; Homo sapiens [Mita 2013]
- 2'-(2-hydroxyethoxy)-5'-methyl-(1,1':3':1''-terphenyl)-4''-(1H-tetrazol-5-yl)-4-nitrile 0.3 mM, 66% inhibition, full-length enzyme Plk1 with the mutation T210D in the active-site loop of kinase domain; Homo sapiens [Mita 2013]
- 2'-(2-hydroxyethoxy)-5'-methyl-[1,1':3',1''-terphenyl]-3,3'',5,5''-tetrafluoro-4,4''-diol 0.3 mM, 61% inhibition, full-length enzyme Plk1 with the mutation T210D in the active-site loop of kinase domain; Homo sapiens [Mita 2013]
- 2'-(2-hydroxyethoxy)-5'-methyl-[1,1':3',1''-terphenyl]-4,4''-diacetic acid 0.3 mM, 53% inhibition, full-length enzyme Plk1 with the mutation T210D in the active-site loop of kinase domain; Homo sapiens [Mita 2013]
- 2'-(2-hydroxyethoxy)-5'-methyl-[1,1':3',1''-terphenyl]-4,4''-dicarboxylic acid 0.3 mM, 14% inhibition, full-length enzyme Plk1 with the mutation T210D in the active-site loop of kinase domain; Homo sapiens [Mita 2013]
- 2'-(2-hydroxyethoxy)-5'-methyl-[1,1':3',1''-terphenyl]-4,4''-dipropionic acid 0.3 mM, 26% inhibition, full-length enzyme Plk1 with the mutation T210D in the active-site loop of kinase domain; Homo sapiens [Mita 2013]
- 2'-[2-(4-fluorophenyl)-1H-imidazol-1-yl]-5'-methyl-8'-(propan-2-yl)-5',8'-dihydro-6'H-spiro[cyclobutane-1,7'-pteridin]-6'-one; Homo sapiens [Bowers 2013]
- 2'-hydroxy-5'-methyl-[1,1':3',1''-terphenyl]-4,4''-dicarboxylic acid 0.3 mM, 36% inhibition, full-length enzyme Plk1 with the mutation T210D in the active-site loop of kinase domain; Homo sapiens [Mita 2013]
- 2,3,4,6-tetrahydroxy-5H-benzo[7]annulen-5-one (HeLa cells treated with purpurogallin exhibit delayed onset of mitosis and prolonged mitosis progression); Homo sapiens [Berg 2016]
- 2-(2-[[5-(4-methylpiperazin-1-yl)-2-(trifluoromethoxy)phenyl]amino]pyrimidin-4-yl)-1-(2,2,2-trifluoroethyl)-1,5,6,7-tetrahydro-4H-pyrrolo[3,2-c]pyridin-4-one; Homo sapiens [Caruso 2012]
- 2-[(3-cyano-6-methoxyquinolin-2-yl)sulfanyl]-N-(2-methoxy-5-methylphenyl)acetamide (i.e. I2); Homo sapiens [Chen 2015]
- 2-[2-(4-fluorophenyl)-1H-imidazol-1-yl]-5,7,7-trimethyl-8-(propan-2-yl)-7,8-dihydropteridin-6(5H)-one; Homo sapiens [Bowers 2013]
- 2-[2-(4-fluorophenyl)-1H-imidazol-1-yl]-5-methyl-7-(2,2,2-trifluoroethyl)-8-(3,3,3-trifluoropropyl)-7,8-dihydropteridin-6(5H)-one; Homo sapiens [Bowers 2013]
- 2-[5'-methyl-4,4''-ditetrazol-5-yl-(1,1':3',1''-terphenyl)-2'-oxy]ethanol 0.3 mM, 47% inhibition, full-length enzyme Plk1 with the mutation T210D in the active-site loop of kinase domain; Homo sapiens [Mita 2013]
- 2-cyano-3-hydroxy-3-methyl-N-[4-(trifluoromethoxy)phenyl]-propenamide (LFM-A12); Homo sapiens [Uckun 2010]
- 2-methyl-5-(propan-2-yl)cyclohexa-2,5-diene-1,4-dione; Homo sapiens [Liu 2015]
- 2-methyl-5-(propan-2-yl)cyclohexa-2,5-diene-1,4-dione (i.e. thymoquinone); Homo sapiens [Chen 2015]
- 3-(1,3-benzodioxol-5-yl)-N-[(1S)-1-phenylethyl]isoxazolo[5,4-c]pyridin-5-amine; Homo sapiens [Hanan 2008]
- 3-(1-[2-chloro-4-[(3-hydroxypyrrolidin-1-yl)methyl]phenyl]ethoxy)-5-imidazo[1,2-a]pyridin-3-ylthiophene-2-carboxamide; Mammalia [Sato 2009]
- 3-(2-methylcyclohexyl)-N-[(1S)-1-phenylethyl]isoxazolo[5,4-c]pyridin-5-amine; Homo sapiens [Hanan 2008]
- 3-(3,4-dimethoxyphenyl)-N-[(1S)-1-phenylethyl]isoxazolo[5,4-c]pyridin-5-amine; Homo sapiens [Hanan 2008]
- 3-(3,4-dimethylphenyl)-N-[(1S)-1-phenylethyl]isoxazolo[5,4-c]pyridin-5-amine; Homo sapiens [Hanan 2008]
- 3-(3-chlorophenyl)-N-[(1S)-1-phenylethyl]isoxazolo[5,4-c]pyridin-5-amine; Homo sapiens [Hanan 2008]
- 3-(3-methyl-6-[[(1S)-1-phenylethyl]amino]-1H-pyrazolo[4,3-c]pyridin-1-yl)benzonitrile; Danio rerio [Fucini 2008]
- 3-(3-methylphenyl)-N-[(1S)-1-phenylethyl]isoxazolo[5,4-c]pyridin-5-amine (>0.01); Homo sapiens [Hanan 2008]
- 3-(4-methylphenyl)-N-[(1S)-1-phenylethyl]isoxazolo[5,4-c]pyridin-5-amine; Homo sapiens [Hanan 2008]
- 3-(4-methylthiophen-3-yl)-N-[(1S)-1-phenylethyl]isoxazolo[5,4-c]pyridin-5-amine; Homo sapiens [Hanan 2008]
- 3-[(1R)-1-(2-chloro-4-[[(1-methylethyl)amino]methyl]phenyl)ethoxy]-5-imidazo[1,2-a]pyridin-3-ylthiophene-2-carboxamide; Mammalia [Sato 2009]
- 3-[(1R)-1-(2-chloro-4-[[(2-hydroxy-1,1-dimethylethyl)amino]methyl]phenyl)ethoxy]-5-imidazo[1,2-a]pyridin-3-ylthiophene-2-carboxamide; Mammalia [Sato 2009]
- 3-[(1R)-1-(2-chloro-4-[[(2-hydroxyethyl)amino]methyl]phenyl)ethoxy]-5-imidazo[1,2-a]pyridin-3-ylthiophene-2-carboxamide; Mammalia [Sato 2009]
- 3-[(1R)-1-(2-chloro-4-[[(3-hydroxypropyl)amino]methyl]phenyl)ethoxy]-5-imidazo[1,2-a]pyridin-3-ylthiophene-2-carboxamide; Mammalia [Sato 2009]
- 3-[(1R)-1-(2-chlorophenyl)ethoxy]-5-(5,6-dimethoxy-1H-benzimidazol-1-yl)thiophene-2-carboxamide; Homo sapiens [Emmitte 2009]
- 3-[(1R)-1-(2-chlorophenyl)ethoxy]-5-(6-[[(2R)-2,3-dihydroxypropyl]oxy]-1H-benzimidazol-1-yl)thiophene-2-carboxamide; Homo sapiens [Emmitte 2009]
- 3-[(1R)-1-(2-chlorophenyl)ethoxy]-5-(6-[[(2R)-2-hydroxy-3-pyrrolidin-1-ylpropyl]oxy]-1H-benzimidazol-1-yl)thiophene-2-carboxamide; Homo sapiens [Emmitte 2009]
- 3-[(1R)-1-(2-chlorophenyl)ethoxy]-5-(6-[[(4R)-1-methylazepan-4-yl]oxy]-1H-benzimidazol-1-yl)thiophene-2-carboxamide; Homo sapiens [Emmitte 2009]
- 3-[(1R)-1-(2-chlorophenyl)ethoxy]-5-(6-[[(4S)-1-methylazepan-4-yl]oxy]-1H-benzimidazol-1-yl)thiophene-2-carboxamide; Homo sapiens [Emmitte 2009]
- 3-[(1R)-1-(2-chlorophenyl)ethoxy]-5-(6-methoxy-1H-benzimidazol-1-yl)thiophene-2-carboxamide; Homo sapiens [Emmitte 2009]
- 3-[(1R)-1-(2-chlorophenyl)ethoxy]-5-[5-(1-methyl-1H-pyrrol-3-yl)-1H-benzo[3,4]cyclobuta[1,2-d]imidazol-1-yl]thiophene-2-carboxamide (GSK580432A, little inhibitory activity); Schistosoma mansoni [Long 2016]
- 3-[(1R)-1-(2-chlorophenyl)ethoxy]-5-[5-[2-(4-methylpiperazin-1-yl)pyridin-4-yl]-1H-benzo[3,4]cyclobuta[1,2-d]imidazol-1-yl]thiophene-2-carboxamide (GSK641502A); Schistosoma mansoni [Long 2016]
- 3-[(1R)-1-(2-chlorophenyl)ethoxy]-5-[6-(hydroxymethyl)imidazo[1,2-a]pyridin-3-yl]thiophene-2-carboxamide; Mammalia [Sato 2009]
- 3-[(1R)-1-(2-chlorophenyl)ethoxy]-5-[6-(pyridin-4-yl)-1H-benzo[3,4]cyclobuta[1,2-d]imidazol-1-yl]thiophene-2-carboxamide (GSK483724A); Schistosoma mansoni [Long 2016]
- 3-[(1R)-1-(2-chlorophenyl)ethoxy]-5-[6-[(1-methylpiperidin-4-yl)methoxy]-1H-benzimidazol-1-yl]thiophene-2-carboxamide; Homo sapiens [Emmitte 2009]
- 3-[(1R)-1-(2-chlorophenyl)ethoxy]-5-[6-[(1-methylpiperidin-4-yl)methoxy]-1H-benzo[3,4]cyclobuta[1,2-d]imidazol-1-yl]thiophene-2-carboxamide (GSK571989A); Schistosoma mansoni [Long 2016]
- 3-[(1R)-1-(2-chlorophenyl)ethoxy]-5-[6-[(1-methylpiperidin-4-yl)oxy]-1H-benzimidazol-1-yl]thiophene-2-carboxamide; Homo sapiens [Emmitte 2009]
- 3-[(1R)-1-(2-chlorophenyl)ethoxy]-5-[6-[(1-methylpiperidin-4-yl)oxy]-1H-benzo[3,4]cyclobuta[1,2-d]imidazol-1-yl]thiophene-2-carboxamide (GSK579289A); Schistosoma mansoni [Long 2016]
- 3-[(1R)-1-(2-chlorophenyl)ethoxy]-5-[6-[3-(dimethylamino)propoxy]-1H-benzimidazol-1-yl]thiophene-2-carboxamide; Homo sapiens [Emmitte 2009]
- 3-[(1R)-1-(2-chlorophenyl)ethoxy]-5-imidazo[1,2-a]pyridin-3-ylthiophene-2-carboxamide; Mammalia [Sato 2009]
- 3-[(1R)-1-[2-(hydroxymethyl)phenyl]ethoxy]-5-imidazo[1,2-a]pyridin-3-ylthiophene-2-carboxamide; Mammalia [Sato 2009]
- 3-[(1R)-1-[2-chloro-4-(hydroxymethyl)phenyl]ethoxy]-5-imidazo[1,2-a]pyridin-3-ylthiophene-2-carboxamide; Mammalia [Sato 2009]
- 3-[(1R)-1-[2-chloro-4-[(1,1-dioxidothiomorpholin-4-yl)methyl]phenyl]ethoxy]-5-imidazo[1,2-a]pyridin-3-ylthiophene-2-carboxamide; Mammalia [Sato 2009]
- 3-[(1R)-1-[2-chloro-4-[(3-oxopiperazin-1-yl)methyl]phenyl]ethoxy]-5-imidazo[1,2-a]pyridin-3-ylthiophene-2-carboxamide; Mammalia [Sato 2009]
- 3-[(1R)-1-[2-chloro-4-[(4-fluoropiperidin-1-yl)methyl]phenyl]ethoxy]-5-imidazo[1,2-a]pyridin-3-ylthiophene-2-carboxamide; Mammalia [Sato 2009]
- 3-[(1R)-1-[2-chloro-4-[(4-hydroxypiperidin-1-yl)methyl]phenyl]ethoxy]-5-imidazo[1,2-a]pyridin-3-ylthiophene-2-carboxamide; Mammalia [Sato 2009]
- 3-[(1R)-1-[2-chloro-4-[(4-methylpiperazin-1-yl)methyl]phenyl]ethoxy]-5-imidazo[1,2-a]pyridin-3-ylthiophene-2-carboxamide; Mammalia [Sato 2009]
- 3-[(1R)-1-[2-chloro-4-[(cyclopentylamino)methyl]phenyl]ethoxy]-5-imidazo[1,2-a]pyridin-3-ylthiophene-2-carboxamide; Mammalia [Sato 2009]
- 3-[(1R)-1-[2-chloro-4-[(cyclopropylamino)methyl]phenyl]ethoxy]-5-imidazo[1,2-a]pyridin-3-ylthiophene-2-carboxamide; Mammalia [Sato 2009]
- 3-[(1R)-1-[2-chloro-4-[(dimethylamino)methyl]phenyl]ethoxy]-5-imidazo[1,2-a]pyridin-3-ylthiophene-2-carboxamide; Mammalia [Sato 2009]
- 3-[(1R)-1-[2-chloro-4-[(ethylamino)methyl]phenyl]ethoxy]-5-imidazo[1,2-a]pyridin-3-ylthiophene-2-carboxamide; Mammalia [Sato 2009]
- 3-[(1R)-1-[2-chloro-4-[(methylamino)methyl]phenyl]ethoxy]-5-imidazo[1,2-a]pyridin-3-ylthiophene-2-carboxamide; Mammalia [Sato 2009]
- 3-[(1R)-1-[4-[(tert-butylamino)methyl]-2-(difluoromethoxy)phenyl]ethoxy]-5-imidazo[1,2-a]pyridin-3-ylthiophene-2-carboxamide (tested in rat xenograft model); Mammalia [Sato 2009]
- 3-[(1R)-1-[4-[(tert-butylamino)methyl]-2-(difluoromethyl)phenyl]ethoxy]-5-imidazo[1,2-a]pyridin-3-ylthiophene-2-carboxamide; Mammalia [Sato 2009]
- 3-[(1R)-1-[4-[(tert-butylamino)methyl]-2-chlorophenyl]ethoxy]-5-imidazo[1,2-a]pyridin-3-ylthiophene-2-carboxamide; Mammalia [Sato 2009]
- 3-[(1R)-1-[4-[(tert-butylamino)methyl]-2-cyclopropylphenyl]ethoxy]-5-imidazo[1,2-a]pyridin-3-ylthiophene-2-carboxamide; Mammalia [Sato 2009]
- 3-[(1R)-1-[4-[(tert-butylamino)methyl]-2-fluorophenyl]ethoxy]-5-imidazo[1,2-a]pyridin-3-ylthiophene-2-carboxamide; Mammalia [Sato 2009]
- 3-[(1R)-1-[4-[(tert-butylamino)methyl]-2-methylphenyl]ethoxy]-5-imidazo[1,2-a]pyridin-3-ylthiophene-2-carboxamide; Mammalia [Sato 2009]
- 3-[(1S)-1-(2-chlorophenyl)ethoxy]-5-(5,6-dimethoxy-1H-benzimidazol-1-yl)thiophene-2-carboxamide; Homo sapiens [Emmitte 2009]
- 3-[(1S)-1-(2-chlorophenyl)ethoxy]-5-imidazo[1,2-a]pyridin-3-ylthiophene-2-carboxamide; Mammalia [Sato 2009]
- 3-[(2-chlorobenzyl)oxy]-5-(5,6-dimethoxy-1H-benzimidazol-1-yl)thiophene-2-carboxamide; Homo sapiens [Emmitte 2009]
- 3-[(2-chlorobenzyl)oxy]-5-imidazo[1,2-a]pyridin-3-ylthiophene-2-carboxamide; Mammalia [Sato 2009]
- 3-[1-(2-chlorophenyl)ethoxy]-5-[7-(hydroxymethyl)imidazo[1,2-a]pyridin-3-yl]thiophene-2-carboxamide; Mammalia [Sato 2009]
- 3-[1-(5-[[(1S)-1-phenylethyl]amino]isoxazolo[5,4-c]pyridin-3-yl)piperidin-3-yl]propanamide; Homo sapiens [Hanan 2008]
- 3-[1-[2-chloro-5-(hydroxymethyl)phenyl]ethoxy]-5-imidazo[1,2-a]pyridin-3-ylthiophene-2-carboxamide; Mammalia [Sato 2009]
- 3-[1-[2-hydroxy-3-(piperidin-1-yl)propyl]-1H-indol-3-yl]propanoic acid; Homo sapiens [Liu 2015]
- 3-[1-[2-hydroxy-3-(pyrrolidin-1-yl)propyl]-1H-indol-3-yl]propanoic acid; Homo sapiens [Liu 2015]
- 3-[3-(3-methyl-6-[[(1S)-1-phenylethyl]amino]-1H-pyrazolo[4,3-c]pyridin-1-yl)phenyl]propanamide; Danio rerio [Fucini 2008]
- 3-[3-(3-methyl-6-[[(1S)-1-phenylethyl]amino]-1H-pyrazolo[4,3-c]pyridin-1-yl)phenyl]propanoic acid; Danio rerio [Fucini 2008]
- 3-[3-chloro-5-(5-[[(1S)-1-phenylethyl]amino]isoxazolo[5,4-c]pyridin-3-yl)phenyl]propan-1-ol; Homo sapiens [Hanan 2008]
- 3-[3-chloro-5-(5-[[(1S)-1-phenylethyl]amino]isoxazolo[5,4-c]pyridin-3-yl)phenyl]propanamide; Homo sapiens [Hanan 2008]
- 3-benzyl-N-[(1S)-1-phenylethyl]isoxazolo[5,4-c]pyridin-5-amine (>0.020); Homo sapiens [Hanan 2008]
- 3-methyl-1-(2-methylphenyl)-N-[(1S)-1-phenylethyl]-1H-pyrazolo[4,3-c]pyridin-6-amine; Danio rerio [Fucini 2008]
- 3-methyl-1-(3-methylphenyl)-N-[(1S)-1-phenylethyl]-1H-pyrazolo[4,3-c]pyridin-6-amine; Danio rerio [Fucini 2008]
- 3-methyl-1-(4-methylphenyl)-N-[(1S)-1-phenylethyl]-1H-pyrazolo[4,3-c]pyridin-6-amine; Danio rerio [Fucini 2008]
- 3-methyl-1-[3-(1-methylethyl)phenyl]-N-[(1S)-1-phenylethyl]-1H-pyrazolo[4,3-c]pyridin-6-amine; Danio rerio [Fucini 2008]
- 3-methyl-1-[3-(methylsulfonyl)phenyl]-N-[(1S)-1-phenylethyl]-1H-pyrazolo[4,3-c]pyridin-6-amine; Danio rerio [Fucini 2008]
- 3-methyl-1-phenyl-N-[(1S)-1-phenylethyl]-1H-pyrazolo[4,3-c]pyridin-6-amine; Danio rerio [Fucini 2008]
- 3-phenyl-N-[(1S)-1-phenylethyl]isoxazolo[5,4-c]pyridin-5-amine; Homo sapiens [Hanan 2008]
- 4-((R)-8-cyclopentyl-7-ethyl-5-methyl-6-oxo-5,6,7,8-tetrahydro-pteridin-2-ylamino)-3-methoxy-N-(1-methyl-piperidin-4-yl)-benzamide (BI 2536); Homo sapiens [Nappi 2009]
- 4-[(5-methyl-7-phenylimidazo[5,1-f][1,2,4]triazin-2-yl)amino]benzenesulfonamide; Mammalia [Cheung 2008]
- 4-[7-ethyl-2-[2-(4-fluorophenyl)-1H-imidazol-1-yl]-5-methyl-6-oxo-6,7-dihydropteridin-8(5H)-yl]benzonitrile; Homo sapiens [Bowers 2013]
- 4-amino-5-fluoro-3-[6-(4-methylpiperazin-1-yl)-1H-benzimidazol-2-yl]quinolin-2-ol (selectivity profile of PLK2/4 over PLK1/3); Homo sapiens [Johnson 2007]
- 5-(1-methyl-1H-imidazol-5-yl)-3-[[2-(trifluoromethyl)benzyl]oxy]thiophene-2-carboxamide; Mammalia [Sato 2009]
- 5-(1H-benzimidazol-1-yl)-3-[[2-(trifluoromethyl)benzyl]oxy]thiophene-2-carboxamide; Mammalia [Sato 2009]
- 5-(2-[[5-(4-methylpiperazin-1-yl)-2-(trifluoromethoxy)phenyl]amino]pyrimidin-4-yl)-1-(2,2,2-trifluoroethyl)-1H-pyrrole-3-carboxamide; Homo sapiens [Caruso 2012]
- 5-(2-[[5-(4-methylpiperazin-1-yl)-2-(trifluoromethoxy)phenyl]amino]pyrimidin-4-yl)-1-[2-(tetrahydro-2H-pyran-4-yloxy)ethyl]-1H-pyrrole-3-carboxamide; Homo sapiens [Caruso 2012]
- 5-(2-amino-1,3-thiazol-5-yl)-3-[[2-(trifluoromethyl)benzyl]oxy]thiophene-2-carboxamide; Mammalia [Sato 2009]
- 5-(5,6-dimethoxy-1H-benzimidazol-1-yl)-3-[2-(trifluoromethyl)-benzyl]oxythiophene-2-carboxamide (GW843682X); Homo sapiens [Chun 2010]
- 5-(5,6-dimethoxy-1H-benzimidazol-1-yl)-3-[2-(trifluoromethyl)-benzyloxy]-thiophene-2-carboxamide; Homo sapiens [Chopra 2010]
- 5-(5,6-dimethoxy-1H-benzimidazol-1-yl)-3-[[2-(trifluoromethyl)benzyl]oxy]thiophene-2-carboxamide; Homo sapiens [Emmitte 2009]
- 5-(5,6-dimethoxy-1H-benzimidazol-1-yl)-3-{[2-(trifluoromethyl)phenyl]methoxy}thiophene-2-carboxamide (i.e. GW843682X, inhibition of PLK1 activity abrogates mitotic activation of AMP-activated protein kinasealpha through direct or indirect mechanisms); Homo sapiens [Vazquez-Martin 2011]
- 5-(5,6-dimethoxy-1H-benzimidazole-1-yl)-3-[2-(trifluoromethyl)-benzyloxy]-thiophene-2-carboxamide (GW843682X); Trypanosoma brucei [Li 2010]
- 5-(6-methoxy-1H-benzimidazol-1-yl)-3-[(1R)-1-[2-(trifluoromethyl)phenyl]ethoxy]thiophene-2-carboxamide; Homo sapiens [Emmitte 2009]
- 5-[2-(phenylamino)-1,3-thiazol-5-yl]-3-[[2-(trifluoromethyl)benzyl]oxy]thiophene-2-carboxamide; Mammalia [Sato 2009]
- 5-[2-[(phenylcarbonyl)amino]-1,3-thiazol-5-yl]-3-[[2-(trifluoromethyl)benzyl]oxy]thiophene-2-carboxamide; Mammalia [Sato 2009]
- 5-[6-(piperidin-4-yloxy)-1H-benzimidazol-1-yl]-3-[(1R)-1-[2-(trifluoromethyl)phenyl]ethoxy]thiophene-2-carboxamide; Homo sapiens [Emmitte 2009]
- 5-[6-[(1-methylpiperidin-4-yl)methoxy]-1H-benzimidazol-1-yl]-3-[(1R)-1-[2-(trifluoromethyl)phenyl]ethoxy]thiophene-2-carboxamide; Homo sapiens [Emmitte 2009]
- 5-[6-[(1-methylpiperidin-4-yl)methoxy]-1H-benzo[3,4]cyclobuta[1,2-d]imidazol-1-yl]-3-[(1R)-1-[2-(trifluoromethyl)phenyl]ethoxy]thiophene-2-carboxamide (GSK326090A); Schistosoma mansoni [Long 2016]
- 5-[6-[(1-methylpiperidin-4-yl)oxy]-1H-benzimidazol-1-yl]-3-[(1R)-1-[2-(trifluoromethyl)phenyl]ethoxy]thiophene-2-carboxamide; Homo sapiens [Emmitte 2009]
- 5-imidazo[1,2-a]pyridin-3-yl-3-[[2-(trifluoromethyl)benzyl]oxy]thiophene-2-carboxamide; Mammalia [Sato 2009]
- 5-methyl-7-(2-nitrophenyl)-N-(3,4,5-trimethoxyphenyl)imidazo[5,1-f][1,2,4]triazin-2-amine; Mammalia [Cheung 2008]
- 5-methyl-7-(3-phenoxyphenyl)-N-(3,4,5-trimethoxyphenyl)imidazo[5,1-f][1,2,4]triazin-2-amine; Mammalia [Cheung 2008]
- 5-methyl-7-[3-(trifluoromethyl)phenyl]-N-(3,4,5-trimethoxyphenyl)imidazo[5,1-f][1,2,4]triazin-2-amine; Mammalia [Cheung 2008]
- 5-methyl-7-[4-(trifluoromethyl)phenyl]-N-(3,4,5-trimethoxyphenyl)imidazo[5,1-f][1,2,4]triazin-2-amine; Mammalia [Cheung 2008]
- 5-methyl-7-phenyl-N-(2-pyridin-4-ylethyl)imidazo[5,1-f][1,2,4]triazin-2-amine (>0.010); Mammalia [Cheung 2008]
- 5-methyl-7-phenyl-N-(3,4,5-trimethoxyphenyl)imidazo[5,1-f][1,2,4]triazin-2-amine; Mammalia [Cheung 2008]
- 5-methyl-7-phenyl-N-[3-(trifluoromethyl)phenyl]imidazo[5,1-f][1,2,4]triazin-2-amine (>0.010); Mammalia [Cheung 2008]
- 5-methyl-7-phenylimidazo[5,1-f][1,2,4]triazin-2-amine (>0.010); Mammalia [Cheung 2008]
- 5-methyl-N,7-diphenylimidazo[5,1-f][1,2,4]triazin-2-amine; Mammalia [Cheung 2008]
- 5-methyl-N-(3-morpholin-4-ylpropyl)-7-phenylimidazo[5,1-f][1,2,4]triazin-2-amine (>0.010); Mammalia [Cheung 2008]
- 5-methyl-N-(4-nitrophenyl)-7-phenylimidazo[5,1-f][1,2,4]triazin-2-amine; Mammalia [Cheung 2008]
- 5-pyrazolo[1,5-a]pyridin-3-yl-3-[[2-(trifluoromethyl)benzyl]oxy]thiophene-2-carboxamide; Mammalia [Sato 2009]
- 7-(2-bromophenyl)-5-methyl-N-(3,4,5-trimethoxyphenyl)imidazo[5,1-f][1,2,4]triazin-2-amine; Mammalia [Cheung 2008]
- 7-(2-methoxyphenyl)-5-methyl-N-(3,4,5-trimethoxyphenyl)imidazo[5,1-f][1,2,4]triazin-2-amine; Mammalia [Cheung 2008]
- 7-(3-bromophenyl)-5-methyl-N-(3,4,5-trimethoxyphenyl)imidazo[5,1-f][1,2,4]triazin-2-amine; Mammalia [Cheung 2008]
- 7-(4-fluorophenyl)-5-methyl-N-(3,4,5-trimethoxyphenyl)imidazo[5,1-f][1,2,4]triazin-2-amine; Mammalia [Cheung 2008]
- 7-ethyl-2-[2-(4-fluorophenyl)-1H-imidazol-1-yl]-5,7-dimethyl-8-(3,3,3-trifluoropropyl)-7,8-dihydropteridin-6(5H)-one; Homo sapiens [Bowers 2013]
- 7-ethyl-2-[2-(4-fluorophenyl)-1H-imidazol-1-yl]-5-methyl-8-(1H-pyrazol-3-yl)-7,8-dihydropteridin-6(5H)-one; Homo sapiens [Bowers 2013]
- 7-ethyl-5-methyl-8-(1-methyl-1H-pyrazol-4-yl)-2-[5-(1,3-thiazol-2-yl)-1H-pyrazol-4-yl]-7,8-dihydropteridin-6(5H)-one; Homo sapiens [Bowers 2013]
- 7-ethyl-5-methyl-8-(1-methyl-1H-pyrazol-4-yl)-2-[5-(pyridin-2-yl)-1H-pyrazol-4-yl]-7,8-dihydropteridin-6(5H)-one; Homo sapiens [Bowers 2013]
- 7-ethyl-5-methyl-8-phenyl-2-(2-phenyl-1H-imidazol-1-yl)-7,8-dihydropteridin-6(5H)-one; Homo sapiens [Bowers 2013]
- 7-ethyl-8-(4-fluorophenyl)-2-[2-(4-fluorophenyl)-1H-imidazol-1-yl]-5-methyl-7,8-dihydropteridin-6(5H)-one; Homo sapiens [Bowers 2013]
- 8-(3,3-difluorocyclopentyl)-7-ethyl-2-[2-(4-fluorophenyl)-1H-imidazol-1-yl]-5-methyl-7,8-dihydropteridin-6(5H)-one; Homo sapiens [Bowers 2013]
- 8-(biphenyl-2-ylamino)-1-methyl-4,5-dihydro-1H-pyrazolo[4,3-h]quinazoline-3-carboxamide; Homo sapiens [Beria 2010]
- 8-(phenylamino)-1-(2,2,2-trifluoroethyl)-4,5-dihydro-1H-pyrazolo[4,3-h]quinazoline-3-carboxamide; Homo sapiens [Beria 2010]
- 8-(phenylamino)-1-(propan-2-yl)-4,5-dihydro-1H-pyrazolo[4,3-h]quinazoline-3-carboxamide; Homo sapiens [Beria 2010]
- 8-(phenylamino)-1-[2-(piperidin-1-yl)ethyl]-4,5-dihydro-1H-pyrazolo[4,3-h]quinazoline-3-carboxamide; Homo sapiens [Beria 2010]
- 8-(phenylamino)-4,5-dihydro-1H-pyrazolo[4,3-h]quinazoline-3-carboxamide; Homo sapiens [Beria 2010]
- 8-[(2-acetylphenyl)amino]-1-methyl-4,5-dihydro-1H-pyrazolo[4,3-h]quinazoline-3-carboxamide; Homo sapiens [Beria 2010]
- 8-[(2-aminophenyl)amino]-1-methyl-4,5-dihydro-1H-pyrazolo[4,3-h]quinazoline-3-carboxamide; Homo sapiens [Beria 2010]
- 8-[(2-benzylphenyl)amino]-1-methyl-4,5-dihydro-1H-pyrazolo[4,3-h]quinazoline-3-carboxamide; Homo sapiens [Beria 2010]
- 8-[(2-carbamoylphenyl)amino]-1-methyl-4,5-dihydro-1H-pyrazolo[4,3-h]quinazoline-3-carboxamide; Homo sapiens [Beria 2010]
- 8-[(2-fluorophenyl)amino]-1-methyl-4,5-dihydro-1H-pyrazolo[4,3-h]quinazoline-3-carboxamide; Homo sapiens [Beria 2010]
- 8-[(2-methoxyphenyl)amino]-1-methyl-4,5-dihydro-1H-pyrazolo[4,3-h]quinazoline-3-carboxamide; Homo sapiens [Beria 2010]
- 8-[(3-acetylphenyl)amino]-1-methyl-4,5-dihydro-1H-pyrazolo[4,3-h]quinazoline-3-carboxamide; Homo sapiens [Beria 2010]
- 8-[(3-methoxyphenyl)amino]-1-methyl-4,5-dihydro-1H-pyrazolo[4,3-h]quinazoline-3-carboxamide; Homo sapiens [Beria 2010]
- 8-[(4-acetylphenyl)amino]-1-methyl-4,5-dihydro-1H-pyrazolo[4,3-h]quinazoline-3-carboxamide; Homo sapiens [Beria 2010]
- 8-[(4-methoxyphenyl)amino]-1-methyl-4,5-dihydro-1H-pyrazolo[4,3-h]quinazoline-3-carboxamide; Homo sapiens [Beria 2010]
- 8-[[2-(acetylamino)phenyl]amino]-1-methyl-4,5-dihydro-1H-pyrazolo[4,3-h]quinazoline-3-carboxamide; Homo sapiens [Beria 2010]
- 8-[[2-acetyl-3-(4-methylpiperazin-1-yl)phenyl]amino]-1-methyl-4,5-dihydro-1H-pyrazolo[4,3-h]quinazoline-3-carboxamide; Homo sapiens [Beria 2010]
- 8-[[2-acetyl-4-(4-methylpiperazin-1-yl)phenyl]amino]-1-methyl-4,5-dihydro-1H-pyrazolo[4,3-h]quinazoline-3-carboxamide; Homo sapiens [Beria 2010]
- 8-[[2-acetyl-5-(4-methylpiperazin-1-yl)phenyl]amino]-1-methyl-4,5-dihydro-1H-pyrazolo[4,3-h]quinazoline-3-carboxamide; Homo sapiens [Beria 2010]
- 8-[[2-methoxy-4-(4-methylpiperazin-1-yl)phenyl]amino]-1-methyl-4,5-dihydro-1H-pyrazolo[4,3-h]quinazoline-3-carboxamide; Homo sapiens [Beria 2010]
- 8-[[2-methoxy-5-(4-methylpiperazin-1-yl)phenyl]amino]-1-methyl-4,5-dihydro-1H-pyrazolo[4,3-h]quinazoline-3-carboxamide; Homo sapiens [Beria 2010]
- [1-[2-hydroxy-3-(4-methylpiperazin-1-yl)propyl]-1H-indol-3-yl]acetic acid (a highly selective inhibitor of Plk1, poor inhibition of Plk2 and Plk3); Homo sapiens [Liu 2015]
- [1-[2-hydroxy-3-(morpholin-4-yl)propyl]-1H-indol-3-yl]acetic acid; Homo sapiens [Liu 2015]
- [1-[2-hydroxy-3-(piperidin-1-yl)propyl]-1H-indol-3-yl]acetic acid; Homo sapiens [Liu 2015]
- [1-[2-hydroxy-3-(pyrrolidin-1-yl)propyl]-1H-indol-3-yl]acetic acid; Homo sapiens [Liu 2015]
- [1-[3-(diethylamino)-2-hydroxypropyl]-1H-indol-3-yl]acetic acid; Homo sapiens [Liu 2015]
- AG-013736 (selective inhibition of PLK4 relative to PLK1-3); Homo sapiens [Johnson 2007]
- AMPPNP; Homo sapiens [Kothe 2007]
- Asterless-A-13PM (phosphomimetic Asterless-A (13PM) inhibits isoform Plk4 activity by autophosphorylation of isoform Plk4 s kinase domain); Drosophila melanogaster [Boese 2018]
- ataxia-telangiectasia mutant (i.e. ATM, inhibits p53 phosphorylation by Plk1 in vivo); Homo sapiens [Ando 2004]
- BAY 439006 (selective inhibition of PLK4 relative to PLK1-3); Homo sapiens [Johnson 2007]
- BI 2536; Mus musculus, Mammalia, Homo sapiens [Plyte 2007, Cheung 2008, Sato 2009, Gleixner 2010, Sun 2009]
- BI 2536 (a dihydropteridinone and a ATP-competitive Plk1 inhibitor); Homo sapiens [Chen 2015]
- BI 2536 (inhibition via binding in the ATP-binding site); Homo sapiens [Berg 2016]
- BI 2536 (potent and selective inhibitor of Plk1, delays prophase and entrance into prometaphase, initiates cyclin A destruction without degrading Emi1, leads to spindle-assembly-checkpoint-induced prometaphase arrest, prevents Plk1s enrichment at kinetochores and centrosomes, in metaphase cells induces detachment of microtubules from kinetochores and leads to spindle collapse, the inhibitor may serve as a powerful tool in mitosis research); Homo sapiens [Lenart 2007]
- BI 2536 (remarkable potency and selectivity towards Plk1, HeLa cells treated with BI 2536 are first delayed in prophase, after reluctantly entering mitosis, cells become blocked in prometaphase with aberrant monopolar spindles that fail to attach stably to chromosomes); Homo sapiens [Plyte 2007]
- BI 2536 (time-dependent inhibition; time-dependent inhibition; time-dependent inhibition of PLK1); Homo sapiens [Johnson 2007]
- BI 6727 (a ATP-competitive Plk1 inhibitor); Homo sapiens [Chen 2015]
- BI 6727 (i.e. volasertib); Homo sapiens [O'Connor 2015]
- BI-2536 (blocks contractile ring assembly by preventing the localization of Rho and Rho-GEF without affecting the assembly of the central spindle); Homo sapiens [Brennan 2007]
- BI-2536 (inhibits the wild-type enzyme but not mutant Plk1as); Homo sapiens [Lera 2016]
- BI-2536 (potential anti-cancer therapeutic agent, shows strong selectivity for Plk1); Homo sapiens [Randall 2007]
- BI2536; Homo sapiens, Schistosoma mansoni [Degenhardt 2010, Chopra 2010, Long 2010, Xiao 2016, Lee 2017, Long 2016]
- BI6727; Homo sapiens, Schistosoma mansoni [Chopra 2010, Xiao 2016, Long 2016]
- BTO-1; Homo sapiens [Randall 2007]
- BTO-1 (blocks contractile ring assembly by preventing the localization of Rho and Rho-GEF without affecting the assembly of the central spindle); Homo sapiens [Brennan 2007]
- Ca2+ (5 mM Ca2+ inhibits the enzyme activity); Saccharomyces cerevisiae [Chauhan 2019]
- CHIR-258 (selectivity profile of PLK2/4 over PLK1/3; selectivity profile of PLK2/4 over PLK1/3); Homo sapiens [Johnson 2007]
- CJ-054; Homo sapiens [Liu 2015]
- CP 547632 (selective inhibition of PLK4 relative to PLK1-3); Homo sapiens [Johnson 2007]
- cyclapolin 1; Homo sapiens [Brennan 2007]
- cyclic (-CH2-CO-Pro-Leu-His-Ser-pThr-Cys-S-); Homo sapiens [Murugan 2013]
- cyclic [-CH2-CO-N[2-(1H-indol-3-yl)ethyl]-CH2-CO-Leu-His-Ser-pThr-NH-CH[CONH2]-CH2-S-]; Homo sapiens [Murugan 2013]
- cyclic [-CH2-CO-N[3-[[2-(1H-indol-3-yl)ethyl]amino]-3-oxopropyl]-CH2-CO-Leu-His-Ser-p-Thr-NH-CH[CONH2]-CH2-S-]; Homo sapiens [Murugan 2013]
- cyclic [-CH2-CO-N[6-[[2-(1-acetyl-1H-indol-3-yl)ethyl]amino]-6-oxohexyl]-CH2-CO-Leu-His-Ser-pThr-NH-CH[CONH2]-CH2-S-]; Homo sapiens [Murugan 2013]
- cyclic [-CH2-CO-N[6-[[2-(1-acetyl-1H-indol-3-yl)ethyl]amino]-6-oxohexyl]-CH2-CO-Leu-His[N3-(8-phenyloctyl)]-Ser-pThr-NH-CH[CONH2]-CH2-S-]; Homo sapiens [Murugan 2013]
- DAP81; Homo sapiens [Brennan 2007]
- EDTA; Saccharomyces cerevisiae [Chauhan 2019]
- ethyl 1-methyl-8-(phenylamino)-4,5-dihydro-1H-pyrazolo[4,3-h]quinazoline-3-carboxylate; Homo sapiens [Beria 2010]
- FDPPLHSpTA (a PBIP1-derived phosphopeptide, the N-terminal phenylalanine sits in the hydrophobic pocket); Homo sapiens [Berg 2016]
- genistein (decreases Plk1 expression); Mammalia [Schmit 2010]
- GO 6976 (loses PLK1 activity by at least an order of magnitude, relative to staurosporine; loses PLK2 activity by at least an order of magnitude, relative to staurosporine; loses PLK3 activity by at least an order of magnitude, relative to staurosporine); Homo sapiens [Johnson 2007]
- GSK 461364; Mammalia [Sato 2009]
- GSK461364; Mammalia, Homo sapiens, Schistosoma mansoni [Cheung 2008, Xiao 2016, Long 2016]
- GSK461364A; Homo sapiens [Degenhardt 2010, Chopra 2010]
- GSK461364A (ATP-competitive inhibitor); Homo sapiens [Gilmartin 2009]
- GSK461364A (inhibition via binding in the ATP-binding site); Homo sapiens [Berg 2016]
- GW843682; Homo sapiens [Sun 2009]
- GW843682X; Homo sapiens, Schistosoma mansoni [Chi 2008, Long 2010]
- GW843682X (little inhibitory activity); Schistosoma mansoni [Long 2016]
- GW843682X (potent inhibitor); Homo sapiens [O'Connor 2015]
- H-1152 (selective inhibition of PLK4 relative to PLK1-3); Homo sapiens [Johnson 2007]
- hesperadin (almost complete inhibition); Homo sapiens [O'Connor 2015]
- HMN-214; Homo sapiens [Degenhardt 2010, Chopra 2010]
- HMN-214 (little inhibitory activity); Schistosoma mansoni [Long 2016]
- imatinib (selective inhibition of PLK4 relative to PLK1-3); Homo sapiens [Johnson 2007]
- indirubin (decreases Plk1 expression); Mammalia [Schmit 2010]
- LY294002; Homo sapiens, Schistosoma mansoni [Chopra 2010, Long 2010]
- LY294002 (selective inhibition of PLK4 relative to PLK1-3); Homo sapiens [Johnson 2007]
- MAGPMQSpTPLNGAKK (the peptide inhibitor blocks the interaction between the Plk1 PBD and Cdc25C); Homo sapiens [Berg 2016]

Enzyme: EC 2.7.11.21: polo kinase.

References:
[Ando 2004] Ando, K.; Ozaki, T.; Yamamoto, H.; Furuya, K.; Hosoda, M.; Hayashi, S.; Fukuzawa, M.; Nakagawara, A. Polo-like kinase 1 (Plk1) inhibits p53 function by physical interaction and phosphorylation (2004), J. Biol. Chem., 279, 25549-25561.
[Kothe 2007] Kothe, M.; Kohls, D.; Low, S.; Coli, R.; Cheng, A.C.; Jacques, S.L.; Johnson, T.L.; Lewis, C.; Loh, C.; Nonomiya, J.; Sheils, A.L.; Verdries, K.A.; Wynn, T.A.; Kuhn, C.; Ding, Y.H. Structure of the catalytic domain of human polo-like kinase 1 (2007), Biochemistry, 46, 5960-5971.
[Johnson 2007] Johnson, E.F.; Stewart, K.D.; Woods, K.W.; Giranda, V.L.; Luo, Y. Pharmacological and functional comparison of the polo-like kinase family: insight into inhibitor and substrate specificity (2007), Biochemistry, 46, 9551-9563.
[Randall 2007] Randall, C.L.; Burkard, M.E.; Jallepalli, P.V. Polo kinase and cytokinesis initiation in Mammalian cells: harnessing the awesome power of chemical genetics (2007), Cell Cycle, 6, 1713-1717.
[Lenart 2007] Lenart, P.; Petronczki, M.; Steegmaier, M.; Di Fiore, B.; Lipp, J.J.; Hoffmann, M.; Rettig, W.J.; Kraut, N.; Peters, J.M. The small-molecule inhibitor BI 2536 reveals novel insights into mitotic roles of polo-like kinase 1 (2007), Curr. Biol., 17, 304-315.
[Plyte 2007] Plyte, S.; Musacchio, A. PLK1 inhibitors: setting the mitotic death trap (2007), Curr. Biol., 17, R280-R283.
[Brennan 2007] Brennan, I.M.; Peters, U.; Kapoor, T.M.; Straight, A.F. Polo-like kinase controls vertebrate spindle elongation and cytokinesis (2007), PLoS ONE, 2, e409.
[Hanan 2008] Hanan, E.J.; Fucini, R.V.; Romanowski, M.J.; Elling, R.A.; Lew, W.; Purkey, H.E.; VanderPorten, E.C.; Yang, W. Design and synthesis of 2-amino-isoxazolopyridines as Polo-like kinase inhibitors (2008), Bioorg. Med. Chem. Lett., 18, 5186-5189.
[Fucini 2008] Fucini, R.V.; Hanan, E.J.; Romanowski, M.J.; Elling, R.A.; Lew, W.; Barr, K.J.; Zhu, J.; Yoburn, J.C.; Liu, Y.; Fahr, B.T.; Fan, J.; Lu, Y.; Pham, P.; Choong, I.C.; VanderPorten, E.C.; Bui, M.; Purkey, H.E.; Evanchik, M.J.; Yang, W. Design and synthesis of 2-amino-pyrazolopyridines as Polo-like kinase 1 inhibitors (2008), Bioorg. Med. Chem. Lett., 18, 5648-5652.
[Cheung 2008] Cheung, M.; Kuntz, K.W.; Pobanz, M.; Salovich, J.M.; Wilson, B.J.; Andrews, C.W.; Shewchuk, L.M.; Epperly, A.H.; Hassler, D.F.; Leesnitzer, M.A.; Smith, J.L.; Smith, G.K.; Lansing, T.J.; Mook, R.A. Imidazo[5,1-f][1,2,4]triazin-2-amines as novel inhibitors of polo-like kinase 1 (2008), Bioorg. Med. Chem. Lett., 18, 6214-6217.
[Chi 2008] Chi, Y.H.; Haller, K.; Ward, M.D.; Semmes, O.J.; Li, Y.; Jeang, K.T. Requirements for protein phosphorylation and the kinase activity of polo-like kinase 1 (Plk1) for the kinetochore function of mitotic arrest deficiency protein 1 (Mad1) (2008), J. Biol. Chem., 283, 35834-35844.
[Emmitte 2009] Emmitte, K.A.; Adjabeng, G.M.; Adjebang, G.M.; Andrews, C.W.; Alberti, J.G.; Bambal, R.; Chamberlain, S.D.; Davis-Ward, R.G.; Dickson, H.D.; Hassler, D.F.; Hornberger, K.R.; Jackson, J.R.; Kuntz, K.W.; Lansing, T.J.; Mook, R.A.; Nailor, K.E.; Pobanz, M.A.; Smith, S.C.; Sung, C.M.; Cheung, M. Design of potent thiophene inhibitors of polo-like kinase 1 with improved solubility and reduced protein binding (2009), Bioorg. Med. Chem. Lett., 19, 1694-1697.
[Sato 2009] Sato, Y.; Onozaki, Y.; Sugimoto, T.; Kurihara, H.; Kamijo, K.; Kadowaki, C.; Tsujino, T.; Watanabe, A.; Otsuki, S.; Mitsuya, M.; Iida, M.; Haze, K.; Machida, T.; Nakatsuru, Y.; Komatani, H.; Kotani, H.; Iwasawa, Y. Imidazopyridine derivatives as potent and selective polo-like kinase (PLK) inhibitors (2009), Bioorg. Med. Chem. Lett., 19, 4673-4678.
[Uckun 2010] Uckun, F.M.; Ozer, Z.; Qazi, S.; Tuel-Ahlgren, L.; Mao, C. Polo-like-kinase 1 (PLK1) as a molecular target to overcome SYK-mediated resistance of B-lineage acute lymphoblastic leukaemia cells to oxidative stress (2010), Br. J. Haematol., 148, 714-725.
[Nappi 2009] Nappi, T.C.; Salerno, P.; Zitzelsberger, H.; Carlomagno, F.; Salvatore, G.; Santoro, M. Identification of Polo-like kinase 1 as a potential therapeutic target in anaplastic thyroid carcinoma (2009), Cancer Res., 69, 1916-1923.
[Gilmartin 2009] Gilmartin, A.G.; Bleam, M.R.; Richter, M.C.; Erskine, S.G.; Kruger, R.G.; Madden, L.; Hassler, D.F.; Smith, G.K.; Gontarek, R.R.; Courtney, M.P.; Sutton, D.; Diamond, M.A.; Jackson, J.R.; Laquerre, S.G. Distinct concentration-dependent effects of the polo-like kinase 1-specific inhibitor GSK461364A, including differential effect on apoptosis (2009), Cancer Res., 69, 6969-6977.
[Gleixner 2010] Gleixner, K.V.; Ferenc, V.; Peter, B.; Gruze, A.; Meyer, R.A.; Hadzijusufovic, E.; Cerny-Reiterer, S.; Mayerhofer, M.; Pickl, W.F.; Sillaber, C.; Valent, P. Polo-like kinase 1 (Plk1) as a novel drug target in chronic myeloid leukemia: overriding imatinib resistance with the Plk1 inhibitor BI 2536 (2010), Cancer Res., 70, 1513-1523.
[Chun 2010] Chun, G.; Bae, D.; Nickens, K.; OBrien, T.J.; Patierno, S.R.; Ceryak, S. Polo-like kinase 1 enhances survival and mutagenesis after genotoxic stress in normal cells through cell cycle checkpoint bypass (2010), Carcinogenesis, 31, 785-793.
[Degenhardt 2010] Degenhardt, Y.; Lampkin, T. Targeting Polo-like kinase in cancer therapy (2010), Clin. Cancer Res., 16, 384-389.
[Li 2010] Li, Z.; Umeyama, T.; Li, Z.; Wang, C.C. Polo-like kinase guides cytokinesis in Trypanosoma brucei through an indirect means (2010), Eukaryot. Cell, 9, 705-716.
[Chopra 2010] Chopra, P.; Sethi, G.; Dastidar, S.G.; Ray, A. Polo-like kinase inhibitors: an emerging opportunity for cancer therapeutics (2010), Expert Opin. Investig. Drugs, 19, 27-43.
[Long 2010] Long, T.; Cailliau, K.; Beckmann, S.; Browaeys, E.; Trolet, J.; Grevelding, C.G.; Dissous, C. Schistosoma mansoni Polo-like kinase 1: A mitotic kinase with key functions in parasite reproduction (2010), Int. J. Parasitol., 40, 1075-1086.
[Beria 2010] Beria, I.; Ballinari, D.; Bertrand, J.A.; Borghi, D.; Bossi, R.T.; Brasca, M.G.; Cappella, P.; Caruso, M.; Ceccarelli, W.; Ciavolella, A.; Cristiani, C.; Croci, V.; De Ponti, A.; Fachin, G.; Ferguson, R.D.; Lansen, J.; Moll, J.K.; Pesenti, E.; Posteri, H.; Perego, R.; Rocchetti, M.; Storici, P.; Volpi, D. Identification of 4,5-dihydro-1H-pyrazolo[4,3-h]quinazoline derivatives as a new class of orally and selective Polo-like kinase 1 inhibitors (2010), J. Med. Chem., 53, 3532-3551.
[Schmit 2010] Schmit, T.L.; Ledesma, M.C.; Ahmad, N. Modulating polo-like kinase 1 as a means for cancer chemoprevention (2010), Pharm. Res., 27, 989-998.
[Sun 2009] Sun, D.; Luthra, P.; Li, Z.; He, B. PLK1 down-regulates parainfluenza virus 5 gene expression (2009), PLoS Pathog., 5, e1000525.
[Caruso 2012] Caruso, M.; Valsasina, B.; Ballinari, D.; Bertrand, J.; Brasca, M.G.; Caldarelli, M.; Cappella, P.; Fiorentini, F.; Gianellini, L.M.; Scolaro, A.; Beria, I. 5-(2-amino-pyrimidin-4-yl)-1H-pyrrole and 2-(2-amino-pyrimidin-4-yl)-1,5,6,7-tetrahydro-pyrrolo[3,2-c]pyridin-4-one derivatives as new classes of selective and orally available Polo-like kinase 1 inhibitors (2012), Bioorg. Med. Chem. Lett., 22, 96-101.
[Bowers 2013] Bowers, S.; Truong, A.P.; Ye, M.; Aubele, D.L.; Sealy, J.M.; Neitz, R.J.; Hom, R.K.; Chan, W.; Dappen, M.S.; Galemmo, R.A.; Konradi, A.W.; Sham, H.L.; Zhu, Y.L.; Beroza, P.; Tonn, G.; Zhang, H.; Hoffman, J.; Motter, R.; Fauss, D.; Tanaka, P.; Bova, M.P.; Ren, Z.; Tam, D.; Ruslim, L.; Baker, J.; Pandya, D.; Diep, L.; F, F.i. Design and synthesis of highly selective, orally active Polo-like kinase-2 (Plk-2) inhibitors (2013), Bioorg. Med. Chem. Lett., 23, 2743-2749.
[Murugan 2013] Murugan, R.N.; Park, J.E.; Lim, D.; Ahn, M.; Cheong, C.; Kwon, T.; Nam, K.Y.; Choi, S.H.; Kim, B.Y.; Yoon, D.Y.; Yaffe, M.B.; Yu, D.Y.; Lee, K.S.; Bang, J.K. Development of cyclic peptomer inhibitors targeting the polo-box domain of polo-like kinase 1 (2013), Bioorg. Med. Chem., 21, 2623-2634.
[Mita 2013] Mita, Y.; Noguchi-Yachide, T.; Ishikawa, M.; Hashimoto, Y. Small-molecular, non-peptide, non-ATP-competitive polo-like kinase 1 (Plk1) inhibitors with a terphenyl skeleton (2013), Bioorg. Med. Chem., 21, 608-617.
[Vazquez-Martin 2011] Vazquez-Martin, A.; Oliveras-Ferraros, C.; Cufi, S.; Menendez, J.A. Polo-like kinase 1 regulates activation of AMP-activated protein kinase (AMPK) at the mitotic apparatus (2011), Cell Cycle, 10, 1295-1302.
[Chen 2015] Chen, D.X.; Huang, J.; Liu, M.; Xu, Y.G.; Jiang, C. Design, synthesis, and evaluation of non-ATP-competitive small-molecule polo-like kinase 1 (Plk1) inhibitors (2015), Arch. Pharm., 348, 2-9.
[O'Connor 2015] O'Connor, A.; Maffini, S.; Rainey, M.D.; Kaczmarczyk, A.; Gaboriau, D.; Musacchio, A.; Santocanale, C. Requirement for PLK1 kinase activity in the maintenance of a robust spindle assembly checkpoint (2015), Biol. Open, 5, 11-19.
[Liu 2015] Liu, M.; Huang, J.; Chen, D.X.; Jiang, C. Identification of indole-3-carboxylic acids as non-ATP-competitive Polo-like kinase 1 (Plk1) inhibitors (2015), Bioorg. Med. Chem. Lett., 25, 431-434.
[Berg 2016] Berg, A.; Berg, T. Inhibitors of the polo-Box domain of polo-like kinase 1 (2016), ChemBioChem, 17, 650-656.
[Xiao 2016] Xiao, D.; Yue, M.; Su, H.; Ren, P.; Jiang, J.; Li, F.; Hu, Y.; Du, H.; Liu, H.; Qing, G. Polo-like kinase-1 regulates Myc stabilization and activates a feedforward circuit promoting tumor cell survival (2016), Mol. Cell, 64, 493-506.
[Lera 2016] Lera, R.F.; Potts, G.K.; Suzuki, A.; Johnson, J.M.; Salmon, E.D.; Coon, J.J.; Burkard, M.E. Decoding Polo-like kinase 1 signaling along the kinetochore-centromere axis (2016), Nat. Chem. Biol., 12, 411-418.
[Chauhan 2019] Chauhan, S.; Samanta, S.; Sharma, N.; Thakur, J.K.; Dev, K.; Sourirajan, A. Saccharomyces cerevisiae polo-like kinase, Cdc5 exhibits ATP-dependent Mg2+-enhanced kinase activity in vitro (2019), Heliyon, 5, e03050 .
[Boese 2018] Boese, C.J.; Nye, J.; Buster, D.W.; McLamarrah, T.A.; Byrnes, A.E.; Slep, K.C.; Rusan, N.M.; Rogers, G.C. Asterless is a polo-like kinase 4 substrate that both activates and inhibits kinase activity depending on its phosphorylation state (2018), Mol. Biol. Cell, 29, 2874-2886 .
[Lee 2017] Lee, Y.; Lee, J.S.; Lee, K.J.; Turner, R.S.; Hoe, H.S.; Pak, D.T.S. Polo-like kinase 2 phosphorylation of amyloid precursor protein regulates activity-dependent amyloidogenic processing (2017), Neuropharmacology, 117, 387-400 .
[Long 2016] Long, T.; Neitz, R.J.; Beasley, R.; Kalyanaraman, C.; Suzuki, B.M.; Jacobson, M.P.; Dissous, C.; McKerrow, J.H.; Drewry, D.H.; Zuercher, W.J.; Singh, R.; Caffrey, C.R. Structure-bioactivity relationship for benzimidazole thiophene inhibitors of polo-like kinase 1 (PLK1), a potential drug target in Schistosoma mansoni (2016), PLoS Negl. Trop. Dis., 10, e0004356 .